Kinetic measurements of one enzymatic reaction
Bos taurus: xanthine oxidase (EC 1.17.3.2), XDH (P80457). Source: Xanthine oxidase from human liver: purification and characterization (PMID 3010873).
  forward direction; tissue milk; rate law Michaelis-Menten; pH 6.8, 37 °C; Km(2-Aminopurine arabinonucleoside) 0.006 ± 0.00078 M, Vmax 5e-06 ± 2.5e-07 mol s^-1 g^-1
Homo sapiens: xanthine oxidase (EC 1.17.3.2), XDH (P47989). Source: Xanthine oxidase from human liver: purification and characterization (PMID 3010873).
  forward direction; tissue liver; rate law Michaelis-Menten; pH 6.8, 37 °C; Km(2-Aminopurine arabinonucleoside) 0.0013 ± 0.00017 M, Vmax 7.5e-06 ± 3.833e-07 mol s^-1 g^-1

Reaction: H2O + O2 + 2-Aminopurine arabinonucleoside <-> H2O2 + 2-Amino-7,9-dihydropurin-8-one arabinonucleoside (SABIO-RK)
MetaNetX Reaction: MNXR130890